A compound

Properties:
Formula: C17H18N5O9P
Exact mass: 467.0842
Mol weight: 467.33

Reactions:
ATP + 4-Hydroxybenzoate <=> Diphosphate + this compound (R11608, EC 6.2.1.50)
this compound + Acyl-carrier protein <=> AMP + 4-Hydroxybenzoyl-[acp] (R11873, EC 6.2.1.50)

This compound is 4-Hydroxybenzoyl-adenylate.
KEGG compound C21497
Also called: 4-Hydroxybenzoyl-AMP

Cross-references:
PubChem: 333497480
